Type: synthetic organic, approved drug

Targets:
1. Equilibrative nucleoside transporter 1 [SLC29A1] (inhibitor, inhibition; pKi 7.3; human; PMID 24414167)
2. P2Y12 receptor [P2RY12] (antagonist, selective; pKB 8.6; human; PMID 25186974)
3. P2Y12 receptor [P2RY12] (antagonist, selective; pKi 7.8; human; PMID 22984835)
4. P2Y12 receptor [P2RY12] (antagonist, selective; pKi 8.7; human; PMID 17827008)

Ligand: ticagrelor